Transport, Peroxisomal in Mus musculus
Subsystem of iMM1415, a genome-scale metabolic model of Mus musculus. It holds 80 reactions and 1 gene.

reaction | equation | compartment | EC | gene rule | PMID
Acetoacetate transport via diffusion, glyoxysome | Acetoacetate [cytosol] <=> Acetoacetate [peroxisome/glyoxysome] | several | - | - | -
Acetaldehyde transport via diffusion, glyoxysome | Acetaldehyde [peroxisome/glyoxysome] <=> Acetaldehyde [cytosol] | several | - | - | -
ADP transporter, peroxisomal | ADP C10H12N5O10P2 [cytosol] <=> ADP C10H12N5O10P2 [peroxisome/glyoxysome] | several | - | - | -
Fatty acid intracellular transport | Adrenyl coenzyme A [cytosol] <=> Adrenyl coenzyme A [peroxisome/glyoxysome] | several | - | - | -
Intracellular transport (peroxisome) | Acyl-dihydroxyacetone phosphate [cytosol] <=> Acyl-dihydroxyacetone phosphate [peroxisome/glyoxysome] | several | - | - | -
AMP transporter, peroxisome | AMP C10H12N5O7P [cytosol] <=> AMP C10H12N5O7P [peroxisome/glyoxysome] | several | - | - | -
Alkyl glycerol phosphate transport | 1-alkyldihydroxyacetone phosphate [cytosol] <=> 1-alkyldihydroxyacetone phosphate [peroxisome/glyoxysome] | several | - | - | -
Fatty acid intracellular transport | Arachidyl coenzyme A [cytosol] <=> Arachidyl coenzyme A [peroxisome/glyoxysome] | several | - | - | -
Fatty acid intracellular transport | C20:4-CoA [cytosol] <=> C20:4-CoA [peroxisome/glyoxysome] | several | - | - | -
D-aspartate transport, peroxisomal | D-Aspartate [peroxisome/glyoxysome] <=> D-Aspartate [cytosol] | several | - | - | -
ATP transporter, peroxisomal | ATP C10H12N5O13P3 [cytosol] <=> ATP C10H12N5O13P3 [peroxisome/glyoxysome] | several | - | - | -
Fatty acid intracellular transport | Clupanodonyl CoA [cytosol] <=> Clupanodonyl CoA [peroxisome/glyoxysome] | several | - | - | -
Ethanol transport via diffusion, glyoxysome | Ethanol [cytosol] <=> Ethanol [peroxisome/glyoxysome] | several | - | - | -
Fatty acid intracellular transport | Cervonyl coenzyme A [cytosol] <=> Cervonyl coenzyme A [peroxisome/glyoxysome] | several | - | - | -
CO2 peroxisomal transport | CO2 [cytosol] <=> CO2 [peroxisome/glyoxysome] | several | - | - | -
Coenzyme A transport, peroxisomal | CoA [cytosol] <=> CoA [peroxisome/glyoxysome] | several | - | - | -
Carnitine-propcarnitine carrier, peroxisomal | L-Carnitine [cytosol] + Propionyl-carnitine [peroxisome/glyoxysome] => L-Carnitine [peroxisome/glyoxysome] + Propionyl-carnitine [cytosol] | several | - | - | -
Carnitine acetylcarnitine carrier  peroxisomal | O Acetylcarnitine C9H17NO4 [peroxisome/glyoxysome] + L-Carnitine [cytosol] => O Acetylcarnitine C9H17NO4 [cytosol] + L-Carnitine [peroxisome/glyoxysome] | several | - | - | -
Carnitine transport peroxisome to mitochondria | 4,8 dimethylnonanoyl carnitine [peroxisome/glyoxysome] <=> 4,8 dimethylnonanoyl carnitine [mitochondria] | several | - | - | -
Fatty acid intracellular transport | Docosa-4,7,10,13,16-pentaenoyl coenzyme A [cytosol] <=> Docosa-4,7,10,13,16-pentaenoyl coenzyme A [peroxisome/glyoxysome] | several | - | - | -
Bile acid intracellular transport | Chenodeoxyglycocholate [peroxisome/glyoxysome] <=> Chenodeoxyglycocholate [cytosol] | several | - | - | -
Lipid, flip-flop intracellular transport | 3alpha,7alpha-Dihydroxy-5beta-cholestanate [mitochondria] <=> 3alpha,7alpha-Dihydroxy-5beta-cholestanate [peroxisome/glyoxysome] | several | - | - | -
FADH2 transport, glyoxysome | FADH2 [cytosol] <=> FADH2 [peroxisome/glyoxysome] | several | - | - | -
FAD transport by free diffusion, glyoxysome | FAD [cytosol] <=> FAD [peroxisome/glyoxysome] | several | - | - | -
Formyl coa transport | Formyl-CoA(4-) [peroxisome/glyoxysome] <=> Formyl-CoA(4-) [cytosol] | several | - | - | -
Lipid, flip-flop intracellular transport | Farnesyl diphosphate [peroxisome/glyoxysome] <=> Farnesyl diphosphate [cytosol] | several | - | - | -
Lipid, flip-flop intracellular transport | Farnesyl diphosphate [peroxisome/glyoxysome] <=> Farnesyl diphosphate [endoplasmic reticulum] | several | - | - | -
Bile acid intracellular transport | Glycocholate [peroxisome/glyoxysome] <=> Glycocholate [cytosol] | several | - | - | -
Bile acid intracellular transport | Glycochenodeoxycholate [peroxisome/glyoxysome] <=> Glycochenodeoxycholate [cytosol] | several | - | - | -
Glyoxylate transport  peroxisomal | Glyoxylate [cytosol] <=> Glyoxylate [peroxisome/glyoxysome] | several | - | - | -
Glycolate transport, glyoxysome | Glycolate C2H3O3 [cytosol] => Glycolate C2H3O3 [peroxisome/glyoxysome] | several | - | - | -
Glycine passive transport to peroxisome | Glycine [cytosol] <=> Glycine [peroxisome/glyoxysome] | several | - | - | -
Hydrogen peroxide transport via diffusion, glyoxysome | Hydrogen peroxide [cytosol] <=> Hydrogen peroxide [peroxisome/glyoxysome] | several | - | - | -
H2O transport  peroxisomal | H2O [cytosol] <=> H2O [peroxisome/glyoxysome] | several | - | - | -
Hdd2coa intracellular transport | Trans-Hexadec-2-enoyl-CoA [cytosol] <=> Trans-Hexadec-2-enoyl-CoA [peroxisome/glyoxysome] | several | - | - | -
Hydroxypyruate transport, peroxisomal | Hydroxypyruvate [cytosol] <=> Hydroxypyruvate [peroxisome/glyoxysome] | several | - | - | -
Fatty acid intracellular transport | Hexacosanoyl CoA n C260CoA C47H82N7O17P3S [cytosol] <=> Hexacosanoyl CoA n C260CoA C47H82N7O17P3S [peroxisome/glyoxysome] | several | - | - | -
AKG transporter  peroxisome | 2-Oxoglutarate [cytosol] <=> 2-Oxoglutarate [peroxisome/glyoxysome] | several | - | - | -
Hydroxymethylglutaryl-CoA reversible peroxisomal transport | Hydroxymethylglutaryl CoA C27H39N7O20P3S [cytosol] <=> Hydroxymethylglutaryl CoA C27H39N7O20P3S [peroxisome/glyoxysome] | several | - | - | -
Hypoxanthine diffusion in peroxisome | Hypoxanthine [cytosol] => Hypoxanthine [peroxisome/glyoxysome] | several | - | - | -
H transporter, peroxisome | H+ [cytosol] <=> H+ [peroxisome/glyoxysome] | several | - | - | -
Isopentenyl diphosphate transport (peroxisome) | Isopentenyl diphosphate [peroxisome/glyoxysome] <=> Isopentenyl diphosphate [cytosol] | several | - | - | -
Fatty acid intracellular transport | Lignocericyl coenzyme A [cytosol] <=> Lignocericyl coenzyme A [peroxisome/glyoxysome] | several | - | - | -
L-lysine transport, peroxisomal (irreversible) | L-Lysine [cytosol] => L-Lysine [peroxisome/glyoxysome] | several | - | - | -
NADH transporter, peroxisome | NADH [cytosol] => NADH [peroxisome/glyoxysome] | several | - | - | -
NADPH transport, glyoxysome | NADPH [cytosol] => NADPH [peroxisome/glyoxysome] | several | - | - | -
NADP transport, glyoxysome | NADP+ [peroxisome/glyoxysome] => NADP+ [cytosol] | several | - | - | -
NAD transporter, peroxisome | NADH [peroxisome/glyoxysome] => NADH [cytosol] | several | - | - | -
Sodium transport via diffusion (perioxisome) | Sodium [cytosol] <=> Sodium [peroxisome/glyoxysome] | several | - | - | -
Ammonia peroxisomal transport | Ammonium [cytosol] <=> Ammonium [peroxisome/glyoxysome] | several | - | - | -
Fatty acid intracellular transport | Nervonyl coenzyme A [cytosol] <=> Nervonyl coenzyme A [peroxisome/glyoxysome] | several | - | - | -
Oxalate transport out of peroxisome | Oxalate [peroxisome/glyoxysome] => Oxalate [cytosol] | several | - | - | -
Superoxide anion transport via diffusion (peroxisome) | Superoxide anion [cytosol] <=> Superoxide anion [peroxisome/glyoxysome] | several | - | - | -
O2 transport glycosome | O2 [cytosol] <=> O2 [peroxisome/glyoxysome] | several | - | - | -
Fatty acid intracellular transport | Octanoyl-CoA (n-C8:0CoA) [cytosol] <=> Octanoyl-CoA (n-C8:0CoA) [peroxisome/glyoxysome] | several | - | - | -
Fatty acid intracellular transport | Octadecenoyl-CoA (n-C18:1CoA) [cytosol] <=> Octadecenoyl-CoA (n-C18:1CoA) [peroxisome/glyoxysome] | several | - | - | -
Diphosphate transporter, peroxisome | Diphosphate [cytosol] <=> Diphosphate [peroxisome/glyoxysome] | several | - | - | -
Phosphate transporter, peroxisome | Phosphate [cytosol] <=> Phosphate [peroxisome/glyoxysome] | several | - | - | -
Fatty acid intracellular transport | Palmitoyl-CoA (n-C16:0CoA) [cytosol] <=> Palmitoyl-CoA (n-C16:0CoA) [peroxisome/glyoxysome] | several | - | - | -
Pristanal peroxisomal transport | Pristanal c [peroxisome/glyoxysome] <=> Pristanal c [cytosol] | several | - | - | -
Pristcoa peroxisomal transport | Pristanoyl-CoA; 2,6,10,14-tetramethylpentadecanoyl-CoA [peroxisome/glyoxysome] <=> Pristanoyl-CoA; 2,6,10,14-tetramethylpentadecanoyl-CoA [cytosol] | several | - | - | -
Prist peroxisomal transport | Pristanic acid [peroxisome/glyoxysome] <=> Pristanic acid [cytosol] | several | - | - | -
Fatty acid intracellular transport | Rtotal c [cytosol] <=> Rtotal c [peroxisome/glyoxysome] | several | - | - | -
Sarcosine transport (peroxisomal) | Sarcosine C3H7NO2 [cytosol] => Sarcosine C3H7NO2 [peroxisome/glyoxysome] | several | - | - | -
Sterol carrier protein 2 | Phytanoyl-CoA(4-) [cytosol] <=> Phytanoyl-CoA(4-) [peroxisome/glyoxysome] | several | - | Scp2 | -
Sterol carrier protein 2 | 4,8 dimethylnonanoyl-CoA [cytosol] <=> 4,8 dimethylnonanoyl-CoA [peroxisome/glyoxysome] | several | - | Scp2 | -
L-serine transport, peroxisomal | L-Serine [cytosol] <=> L-Serine [peroxisome/glyoxysome] | several | - | - | -
Fatty acid intracellular transport | Stearoyl-CoA (n-C18:0CoA) [cytosol] <=> Stearoyl-CoA (n-C18:0CoA) [peroxisome/glyoxysome] | several | - | - | -
Bile acid intracellular transport | Taurocholic acid C26H45NO7S [peroxisome/glyoxysome] <=> Taurocholic acid C26H45NO7S [cytosol] | several | - | - | -
Bile acid intracellular transport | Taurochenodeoxycholate [peroxisome/glyoxysome] <=> Taurochenodeoxycholate [cytosol] | several | - | - | -
Succinate transporter, peroxisome | Succinate [cytosol] <=> Succinate [peroxisome/glyoxysome] | several | - | - | -
Fatty acid intracellular transport | Tetracosahexaenoyl coenzyme A [cytosol] <=> Tetracosahexaenoyl coenzyme A [peroxisome/glyoxysome] | several | - | - | -
Fatty acid intracellular transport | Tetracosapentaenoyl coenzyme A, n-3 [cytosol] <=> Tetracosapentaenoyl coenzyme A, n-3 [peroxisome/glyoxysome] | several | - | - | -
Fatty acid intracellular transport | Tetracosapentaenoyl coenzyme A, n-6 [cytosol] <=> Tetracosapentaenoyl coenzyme A, n-6 [peroxisome/glyoxysome] | several | - | - | -
Fatty acid intracellular transport | Tetracosatetraenoyl coenzyme A [cytosol] <=> Tetracosatetraenoyl coenzyme A [peroxisome/glyoxysome] | several | - | - | -
Lipid, flip-flop intracellular transport | 3alpha,7alpha,12alpha-Trihydroxy-5beta-cholestanoate [mitochondria] <=> 3alpha,7alpha,12alpha-Trihydroxy-5beta-cholestanoate [peroxisome/glyoxysome] | several | - | - | -
Fatty acid intracellular transport | Timnodonyl coenzyme A [cytosol] <=> Timnodonyl coenzyme A [peroxisome/glyoxysome] | several | - | - | -
2,3,4,5-Tetrahydropyridine-2-carboxylate transport, peroxisomal | 2,3,4,5-Tetrahydropyridine-2-carboxylate [cytosol] <=> 2,3,4,5-Tetrahydropyridine-2-carboxylate [peroxisome/glyoxysome] | several | - | - | -
Urate export from peroxisome | Urate C5H4N4O3 [peroxisome/glyoxysome] => Urate C5H4N4O3 [cytosol] | several | - | - | -
Xanthine diffusion in peroxisome | Xanthine [cytosol] => Xanthine [peroxisome/glyoxysome] | several | - | - | -